Relations of Homo sapiens MIR3681HG in Comparative Toxicogenomics Database, through Pathway Commons

MIR3681HG is affected by aflatoxin B1 [PMID 30157460].